Reaction: H2O + 2,4,6-Trichlorophenyl-beta-D-xylopyranoside <-> D-Xylose + o-Nitrophenol (SABIO-RK)